Complex: DSC E3 ubiquitin ligase complex
Organism: Schizosaccharomyces pombe 972h-
Complex Portal accession: CPX-26034

Required for the proteolytic cleavage of the sre1 transcriptional activator (Q9UUD1) to release the soluble transcription factor from the membrane. The sre1/SREBP-SCAP transcription regulator complex (CPX-25718) forms in the endoplasmic reticulum (ER). Under conditions of low sterols or low oxygen, the complex translocates from the ER to the Golgi where sre1 is proteolytically cleaved and freed to act as a master regulator of cellular lipid homeostasis which plays a critical role in the cells adaptation to hypoxia. cdc48 binds to the Dsc E3 ligase complex through the UBX domain of dsc5 and is required for sre1 cleavage under low oxygen

Gene Ontology: ubiquitin protein ligase activity (GO:0061630); Dsc E3 ubiquitin ligase complex (GO:0044695)

Components:
1. dsc4 (DSC E3 ubiquitin ligase complex subunit 4, UniProt O14175)
2. dsc1 (DSC E3 ubiquitin ligase complex subunit 1, UniProt O43085)
3. ucp10 (UBX domain-containing protein 10, UniProt O74498)
4. dsc3 (DSC E3 ubiquitin ligase complex subunit 3, UniProt Q9HE10)
5. dsc2 (DSC E3 ubiquitin ligase complex subunit 2, UniProt Q9UTK7)

EC: 2.3.2.27
Evidence: biological system reconstruction evidence based on inference from background scientific knowledge used in manual assertion (ECO:0005547)
References: PMID 23760507, PMID 39324639